One subsystem of Lesiczka2024 - Genome-scale metabolic model of Rickettsia helvetica (BioModels MODEL2404170002), a genome-scale metabolic model of Rickettsia helvetica: 4 reactions and 1 gene.
The model assigns no subsystems; reactions are grouped by the KEGG pathway of their KEGG reaction, so a group may be only a fragment of its pathway.

- 2-Oxoglutarate + L-Isoleucine ⇌ (S)-3-Methyl-2-oxopentanoate + L-Glutamate in the cytosol. Isoleucine transaminase (EC 2.6.1.42), encoded by Ir9_Rh_01219.
- 2-Oxoglutarate + L-Leucine ⇌ 4-Methyl-2-oxopentanoate + L-Glutamate in the cytosol. Leucine transaminase (EC 2.6.1.42, 2.6.1.6, 2.6.1.67), encoded by Ir9_Rh_01219.
- 4-Methyl-2-oxopentanoate + L-Glutamate → 2-Oxoglutarate + L-Leucine in the cytosol. Leucine transaminase (irreversible) (EC 2.6.1.42, 2.6.1.6, 2.6.1.67), encoded by Ir9_Rh_01219.
- 2-Oxoglutarate + L-Valine ⇌ 3-Methyl-2-oxobutanoate + L-Glutamate in the cytosol. Valine transaminase (EC 2.6.1.42, 2.6.1.6), encoded by Ir9_Rh_01219.

Subsystem: Glucosinolate biosynthesis